Pathway figure: Schematic signaling pathways elicited by VEGF
Paper: Angiogenesis Inhibitors for the Treatment of Hepatocellular Carcinoma. Massimiliano Berretta, et al. Front Pharmacol. 2016;7:428. PMC5101236, F1
Candidate Homo sapiens genes, from OCR of the figure and alias matching: KDR, NRP1, SOS1, MTOR, JUN, FOS, MYC

Caption: Schematic signaling pathways elicited by VEGF. The Tyrosine kinase proteins, Serine/Threonine Kinase (AKT etc), and GTPase (K-Ras) pathways are illustrated inside the cytoplasm compartment. The drugs (blu boxes) are indicative for their target that blocks/inhibit their effect on neo-angiogenesis, cell proliferation, apoptosis and etc. VEGFR family is composed by VEGFR1 (Alias FLT1), VEGFR2 (Alias KDR), VEGFR3 (Alias NRP1). Receptors for growth factors (VEGFR, FGFR, PDGFR) activate intracellular receptor tyrosine kinases (RTKs) and the downstream RAS/RAF/mitogen-activated protein extracellular kinase (MEK)/extracellular signal-regulated kinase (ERK) signaling pathway, and promote the growth, migration and morphogenesis of vascular endothelial cells, thus increasing vascular permeability by activating nuclear proteins (yellow boxes). Angiopoietin 1, 2 (Tie1,2) and VEGF are the principal angiogenic growth factors.
